Organism: Flavobacterium johnsoniae (strain ATCC 17061 / DSM 2064 / JCM 8514 / BCRC 14874 / CCUG 350202 / NBRC 14942 / NCIMB 11054 / UW101) (Cytophaga johnsonae)

Sub-pathway: L-isoleucine from 2-oxobutanoate
Step 2 of 4: Ketol-acid reductoisomerase (NADP(+)), gene ilvC (Fjoh_2860), UniProt A5FFY3, EC 1.1.1.86
  (2R)-2,3-dihydroxy-3-methylbutanoate + NADP(+) = (2S)-2-acetolactate + NADPH + H(+) [RHEA:22068]
  (2R,3R)-2,3-dihydroxy-3-methylpentanoate + NADP(+) = (S)-2-ethyl-2-hydroxy-3-oxobutanoate + NADPH + H(+) [RHEA:13493]
  Cofactors: Mg(2+)
  Function: Involved in the biosynthesis of branched-chain amino acids (BCAA). Catalyzes an alkyl-migration followed by a ketol-acid reduction of (S)-2-acetolactate (S2AL) to yield (R)-2,3-dihydroxy-isovalerate. In the isomerase reaction, S2AL is rearranged via a Mg-dependent methyl migration to produce 3-hydroxy-3-methyl-2-ketobutyrate (HMKB). In the reductase reaction, this 2-ketoacid undergoes a metal-dependent reduction by NADPH to yield (R)-2,3-dihydroxy-isovalerate.
  Evidence for the pathway: by sequence model

Pathway: L-isoleucine biosynthesis (amino-acid biosynthesis) in Flavobacterium johnsoniae (strain ATCC 17061 / DSM 2064 / JCM 8514 / BCRC 14874 / CCUG 350202 / NBRC 14942 / NCIMB 11054 / UW101) (Cytophaga johnsonae).
